PLC1 (1-phosphatidylinositol 4,5-bisphosphate phosphodiesterase 1, P32383), Saccharomyces cerevisiae S288c

Lipid metabolism enzyme curated in SwissLipids (SLP:000000122). Curated reactions: 1.

- H2O + 1,2-diacyl-sn-glycero-3-phospho-1D-myo-inositol-4,5-bisphosphate => 1D-myo-inositol 1,4,5-trisphosphate + 1,2-diacyl-sn-glycerol + H+ [RHEA:33180]